Acrylonitrile: biotransformation pathway (enviPath, EAWAG-BBD)

Acrylonitrile is microbially metabolized by Pseudomonas chlororaphis to acrylamide, a building block for various plastic polymers. Over 200,000 tons of acrylamide are produced annually in this way, 90% of which is used in the production of polyacrylamide polymers. These polymers are used for water treatment, storage, distribution and in polyacrylamide gels used for macromolecular analysis (Glazer, A.W. and Nikaido, H. Microbial Biotechnology. New York: W.H. Freeman, 1995). Pseudomonas chlororaphis k22 can degrade acrylonitrile directly to acrylate using aliphatic nitrilase ([http://www.ncbi.nlm.nih.gov/pubmed/1390687|Kobayashi et al., 1992]). Pseudomonas chlororaphis B23 uses nitrile hydratase and amidase to get to the same point ([http://www.ncbi.nlm.nih.gov/pubmed/3830164|Nagasawa et al., 1992]).

Transformation steps:
1. Acrylonitrile (C=CC#N) => Acrylate (C=CC(=O)[O-]); rule bt0030-4292 SMIRKS [#6:5][C:2]#N>>[#6:5]-[#6:2](-[#8-])=O
2. Acrylonitrile (C=CC#N) => Acrylamide (C=CC(=O)N)
3. Acrylate (C=CC(=O)[O-]) => Acrylyl-CoA (C=CC(=O)SCCNC(=O)CCNC(=O)C(C(C)(C)COP(=O)(O)OP(=O)(O)OCC1C(C(C(N2C=NC3=C2N=CN=C3N)O1)O)OP(=O)(O)O)O)
4. Acrylamide (C=CC(=O)N) => Acrylate (C=CC(=O)[O-]); rule bt0027-3456 SMIRKS [#6:5]-[#6:1]([#7;AH2])=[O:4]>>[#6:5]-[#6:1](-[#8-])=[O:4]
5. Acrylyl-CoA (C=CC(=O)SCCNC(=O)CCNC(=O)C(C(C)(C)COP(=O)(O)OP(=O)(O)OCC1C(C(C(N2C=NC3=C2N=CN=C3N)O1)O)OP(=O)(O)O)O) => Lactoyl-CoA (CC(C(=O)SCCNC(=O)CCNC(=O)C(C(C)(C)COP(=O)(O)OP(=O)(O)OCC1C(C(C(N2C=NC3=C2N=CN=C3N)O1)O)OP(=O)(O)O)O)O)
6. Lactoyl-CoA (CC(C(=O)SCCNC(=O)CCNC(=O)C(C(C)(C)COP(=O)(O)OP(=O)(O)OCC1C(C(C(N2C=NC3=C2N=CN=C3N)O1)O)OP(=O)(O)O)O)O) => L-Lactate (CC(C(=O)[O-])O)